f2 (ZFIN:ZDB-GENE-030131-4606)
GO-CAM causal activity model. Organism: Danio rerio.

Annotated activities:
- f2 acts causally upstream of or within blood coagulation [PMID 20002541]
- f2 has serine-type peptidase activity [PMID 14757435]